Pathway figure: Application of Lipidomics for Assessing Tissue Lipid Profiles of Patients With Squamous Cell Carcinoma
Paper: Application of Lipidomics for Assessing Tissue Lipid Profiles of Patients With Squamous Cell Carcinoma. Weibiao Zeng, et al. Technol Cancer Res Treat. 2021;20:15330338211049903. PMC8591777, F5
Possible Homo sapiens genes, matched automatically to the figure's text: IMPACT, PC, MAG, GPI, EN2, EN1

Caption: Lipidomics schema of significantly altered lipids and pathways between SqCC tumor tissues and ANIT. (A) Pathway analysis revealed significant differences in five metabolic pathways. In the scatter plot, the X-axis indicates the impact on the pathway, whereas the Y-axis indicates significant changes in a pathway, by detected lipid (in red). a: Glycerophospholipid metabolism; b: glycosylphosphatidylinositol anchor biosynthesis; c: glycerolipid metabolism; d: linoleic acid metabolism; e: sphingolipid metabolism. “P” is the value calculated from the enrichment analysis, and “impact” is the pathway impact value calculated from the pathway topology analysis. (B) Pathway analysis show the interrelation of altered lipids and associated metabolic pathways in SqCC tumor tissues and indicates elevated and reduced levels, respectively.
